Type: antibody

Targets:
1. B cell maturation antigen [TNFRSF17] (antibody, binding; human; PMID 40465538)
2. CD3e [CD3E] (antibody, binding; human; PMID 40465538)

Ligand: cizutamig